Pathway figure: SARS-CoV-2: One Year in the Pandemic. What Have We Learned, the New Vaccine Era and the Threat of SARS-CoV-2 Variants
Paper: SARS-CoV-2: One Year in the Pandemic. What Have We Learned, the New Vaccine Era and the Threat of SARS-CoV-2 Variants. Filippo Scialo, et al. Biomedicines. 2021 Jun;9(6):611. PMC8226851, F4
Automatic matches of the figure's words to Homo sapiens gene names (unchecked): IRF9, ACE2, IRF3, IRF7, TLR3, TLR7

Caption: Immune response activation due to SARS-CoV-2 infection. The presence of virus particles in the cell, such as the viral RNA, is recognized by the Toll-Like and RIG-I/MAD5 pathway and will initiate signaling cascades resulting in the translocation of NF-kb and IRF3/7 into the nucleus and the transcription of pro-inflammatory cytokines that are responsible for recruiting immune cells to the site of infection (left).
